Possible Homo sapiens genes, matched automatically to the figure's text: SHE, KRAS, CDK6, CDK4, STAT3, SIAH2, E2F4, E2F7

Caption: MAPK/P27 signaling of Tregs contributes to the tumor microenvironment. Il-6 in the tumor microenvironment promotes the expression of HIF-1α in Tregs and removes the inhibition of CDK4/6 by P27. Meanwhile, the interaction between HIF-1α and VEGF activates the MAPK/CDK4/6 signaling pathway to promote Treg cell proliferation. HIF-1α, Hypoxia-Inducible Factor-1α; VEGF, Vascular endothelial growth factor; shc, Src-homology collagen protein; RAS, small G-protein; KRAS, V-Ki-ras2 Kirsten ratsarcoma viral oncogene homolog; RAF, Raf kinase; BRAF, v-raf murine viral oncogene homolog B1; MEK, Mitogen-activated protein kinase; ERK, Extracellular-signal-regulated kinase; MAPK, mitogen-activated protein kinase; CDK, Cyclin-dependent kinase; Rb, Retinoblastoma protein; E2F, Transcription factor; P27, Potential tumor suppressor protein; Ub, Ubiquitin; SIAH2, Seven in absentia homolog 2; STAT3, Signal Transducer and Activator of Transcription 3; TCR, T cell receptor; PHD1, Hypoxia-inducible factor prolyl hydroxylase 1.
Paper: Crosstalk between the CBM complex/NF-κB and MAPK/P27 signaling pathways of regulatory T cells contributes to the tumor microenvironment. Tongbing Qi, et al. Front Cell Dev Biol. 2022;10:911811. PMC9343696, F1
Pathway figure: Crosstalk between the CBM complex/NFKB and MAPK/P27 signaling pathways of regulatory T cells contributes to the tumor microenvironment
